Pathway: 7-cyano-7-deazaguanine biosynthesis
Organism: Pyrococcus furiosus (strain ATCC 43587 / DSM 3638 / JCM 8422 / Vc1)

Class: Purine metabolism

Member: 7-cyano-7-deazaguanine synthase, gene queC (PF0048), UniProt Q8U4N3, EC 6.3.4.20
  7-carboxy-7-carbaguanine + NH4(+) + 2 ATP => 7-cyano-7-carbaguanine + 2 AMP + 2 diphosphate + 2 H(+) [RHEA:27982]
  7-carboxy-7-carbaguanine + ATP + H(+) => 7-carboxyadenylyl-7-carbaguanine + diphosphate [RHEA:85175]
  7-carboxyadenylyl-7-carbaguanine + NH4(+) => 7-amido-7-carbaguanine + AMP + 2 H(+) [RHEA:85179]
  7-amido-7-carbaguanine + ATP => 7-iminomethyladenylyl-7-carbaguanine + diphosphate [RHEA:85183]
  7-iminomethyladenylyl-7-carbaguanine => 7-cyano-7-carbaguanine + AMP + H(+) [RHEA:85187]
  Cofactors: Zn(2+)
  Function: Catalyzes the ATP-dependent conversion of 7-carboxy-7-deazaguanine (CDG) to 7-cyano-7-deazaguanine (preQ(0)).
  Evidence for the pathway: by sequence model
